Relations of Homo sapiens FAM91A1 in Comparative Toxicogenomics Database, through Pathway Commons
This database curates links between chemicals and genes. Its gene-to-gene pairs are inferred by rule, often only because both genes are linked to the same chemical, so the cited papers may not show a direct effect.

FAM91A1 has its expression controlled by INS [PMID 28628672].
FAM91A1 has its state changed by AQP7 [PMID 11972053, 32406909]; AQP9 [PMID 11972053, 19341753, 32406909]; AS3MT [PMID 28537708, 32406909]; CTSL [PMID 23968587, 32406909]; GSTO1 [PMID 16930657, 32406909]; PNP [PMID 12928150, 19248796, 32406909]; SLCO1B1 [PMID 16479312, 32406909].
FAM91A1 is affected by 2,2',4,4'-Tetrabromodiphenyl ether [PMID 31675489]; 2,4-dibromophenyl 2,4,6-tribromophenyl ether [PMID 31675489]; 3,3',5,5'-tetrabromobisphenol A [PMID 31675489]; 3-isobutyl-1-methyl-7H-xanthine [PMID 28628672]; 4,4'-sulfonyldiphenol [PMID 28628672]; CGP 52608 [PMID 28238834]; Resveratrol [PMID 23557933]; arsenite(3-) [PMID 32406909]; benzo[a]pyrene [PMID 27901495]; bisphenol A [PMID 31675489]; caffeine [PMID 35688186]; copper(II) sulfate [PMID 19549813]; coumarin [PMID 35688186]; decabromodiphenyl ether [PMID 31675489]; dexamethasone [PMID 28628672]; dicrotophos [PMID 28302478]; doxorubicin [PMID 29803840]; indometacin [PMID 28628672]; ivermectin [PMID 32959892]; methylparaben [PMID 31745603]; perfluorooctane-1-sulfonic acid [PMID 27153767]; sodium arsenite [PMID 30528433]; sunitinib [PMID 31533062]; trichostatin A [PMID 28542535]; valproic acid [PMID 23179753, 29154799].
FAM91A1 is in a complex with G3BP1; RORA.